# HDGF (heparin binding growth factor)

Organism: Homo sapiens
Source: CollecTRI
Content: signed transcription factor to target gene interactions collected from curated and text-mined resources

Activated targets (3):
- VIM (vimentin): TRRUST; PMID 22247069
- VEGFA (vascular endothelial growth factor A): ExTRI, TRRUST; PMID 14662017, 21302807
- VEGFB (vascular endothelial growth factor B): TRRUST; PMID 14662017

Repressed targets (2):
- CDH1 (cadherin 1): TRRUST; PMID 22247069
- SMYD1 (SET and MYND domain containing 1): ExTRI, TRRUST; PMID 19162039

Targets with no sign in the literature, counted as activated by default (2):
- FAS (Fas cell surface death receptor): ExTRI, NTNU curated, TRRUST; PMID 19710540
- TP53 (tumor protein p53): ExTRI; PMID 22006999
